granulocyte colony-stimulating factor
KEGG ortholog K05423
Symbol: CSF3, GCSF

Pathways
  Cytokine-cytokine receptor interaction (map04060)
  PI3K-Akt signaling pathway (map04151)
  JAK-STAT signaling pathway (map04630)
  Hematopoietic cell lineage (map04640)
  IL-17 signaling pathway (map04657)
  Malaria (map05144)
  Coronavirus disease - COVID-19 (map05171)

Functional classification
  KEGG Orthology (KO) > Brite Hierarchies > Protein families: signaling and cellular processes > Cytokines and neuropeptides
  Cytokines and neuropeptides > Cytokines > CSF and other factors

Genes in model organisms
  Homo sapiens (human): CSF3
  Mus musculus (house mouse): Csf3
  Rattus norvegicus (rat): Csf3

References
  Nagata S et al. Molecular cloning and expression of cDNA for human granulocyte colony-stimulating factor. Nature 319:415-8 (1986) PMID:3484805
  Santos MD et al. The granulocyte colony-stimulating factors (CSF3s) of fish and chicken. Immunogenetics 58:422-32 (2006) doi:10.1007/s00251-006-0106-5
